FXYD1
Type: protein
Organism: Homo sapiens
Identifier: O00168
Protein name: Phospholemman

Curated causal relations that act on it:
1. PRKACA (cAMP-dependent protein kinase catalytic subunit alpha) up-regulates the activity of FXYD1 by phosphorylation at Ser83 (EEGTFRSsIRRLSTR).
  Evidence (PMID 15621037; in vitro): PKA-dependent, alpha 1-specific NKA activation may be mediated through phosphorylation of the accessory protein PLM, rather than direct alpha1 subunit phosphorylation. we propose that phosphorylation of the small accessory protein phospholemman (PLM) by PKA at serine 68 is responsible for the observed isoform-specific activation of NKA.
2. PRKACA (cAMP-dependent protein kinase catalytic subunit alpha) acts, with unknown effect, on FXYD1 by phosphorylation at Ser88 (RSSIRRLsTRRR), Ser83 (EEGTFRSsIRRLSTR).
  Evidence (PMID 21220422; Homo sapiens): We conclude that phosphorylation of plm increases its oligomerization into tetramers, decreases its binding to nka, and alters the structures of both the tetramer and nka regulatory complex.